Automatic matches of the figure's words to Homo sapiens gene names (unchecked): GSK3B, SRC, LYN

Caption: A mechanism showing tyrosine kinase receptor induced regulation of Nrf2 nuclear–cytoplasmic shuttling under redox homeostasis conditions. The cytoplasmic signal transduction (blue) of GSK3ß regulates the Nrf2 phosphorylation and its transfer from nucleus (pink) to cytoplasm. The GSK3ß acts as an upstream regulator for Src-family kinases which include Fyn/Src/Lyn/Fgr kinases. Gradually, when cell achieves the redox homeostasis state, the activated GSK-3ß phosphorylates Fyn kinase at threonine residue to promote nuclear localization of Fyn. The phosphorylated Fyn kinase further phosphorylates Nrf2 Try568 residue within the nucleus, which result in Nrf2 separation from ARE leading to export/degradation of Nrf2 from the nucleus. On the other hand, during early response of oxidative stress, PKC mediated phosphorylation of Nrf2 at ser-40, inactivated the GSK3ß due to the phosphorylation at ser-9 residue and only basal level of Fyn kinase expression was detected. The Fyn kinases were auto-phosphorylated at Tyr213 residue via unknown tyrosine kinase signalling. The Tyr-213 phosphorylated Fyn exported from nucleus via Crm1-exportin so that Nrf2–ARE expression was enhanced in early response to oxidative stress conditions [] Fyn acted as an inhibitor of Nrf2–ARE complex at a later stage of oxidative stress when cell is trying to attain a redox homeostasis (delayed response).
Paper: Concerted action of Nrf2-ARE pathway, MRN complex, HMGB1 and inflammatory cytokines - Implication in modification of radiation damage. Anuranjani, et al. Redox Biol. 2014;2:832-846. PMC4085347, F4
Pathway figure: A mechanism showing tyrosine kinase receptor induced regulation of Nrf2 nuclear–cytoplasmic shuttling under redox homeostasis conditions
